EC 4.1.1.2, oxalate decarboxylase (SABIO-RK enzyme)
Other names: oxalate carboxy-lyase (formate-forming); oxalate carboxy-lyase
Class: Lyases > Carbon-carbon lyases > carboxy-lyases

Reactions measured:
- Oxalate <-> CO2 + Formate